Candidate Homo sapiens genes, from OCR of the figure and alias matching: LPA, PEPC, LPCAT3, GPX4, ACSL4, ECT, NHS

Caption: The Kennedy pathway is critical for de novo phosphatidylethanolamine (PE) and phosphatidylcholine (PC) synthesis. Phospholipase A2 (PLA2) enzymes, including cytosolic PLA2 (cPLA2), calcium-independent phospholipase A2 (iPLA2), and lipoprotein-associated PLA2 (Lp-PLA2), cleave the sn-2 position of phospholipids, contributing to lysophosphatidylethanolamine (LPE) and lysophosphatidylcholine (LPC) recycling. The sn-2 position of phospholipids favors PUFAs, and PLA2 enzymes release PUFAs, such as AA and oxidized AA, from phospholipids. Abbreviations: CCT choline-phosphate cytidylyltransferase, CK choline kinase, CPT1 choline phosphotransferase 1, DAG diacylglycerol, ECT ethanolamine-phosphate cytidylyltransferase, EPT1 ethanolaminephosphotransferase 1, G3P glycerol-3-phosphate, LPA lysophosphatidic acid, PA phosphatidic acid, PLD phospholipase D.
Paper: An integrated view of lipid metabolism in ferroptosis revisited via lipidomic analysis. Jong Woo Kim, et al. Exp Mol Med. 2023 Aug;55(8):1620-1631. PMC10474074, F2
Pathway figure: Kennedy pathway and Lands cycle in ferroptosis
